Organism: Saccharomyces cerevisiae S288C
Assembly: Heterotetramer

Components:
1. GTP (CHEBI:15996), 2 copies
2. SPC97 (Spindle pole body component SPC97, UniProt P38863), 1 copy
3. TUB4 (Tubulin gamma chain, UniProt P53378), 2 copies
4. SPC98 (Spindle pole body component SPC98, UniProt P53540), 1 copy

PDB structures: 7m2z
EMDB maps: EMD-2799, EMD-23638
Evidence: physical interaction evidence used in manual assertion (ECO:0000353); intact:EBI-16079767
References: PMID 26968363, PMID 33949948

Complex: Gamma tubulin small complex
Complex Portal accession: CPX-1198
Also called: gamma-TUSC; TUB4 complex

Seeds microtubule nucleation at microtubule-organizing centres, controlling the location and timing of nucleation. Component of the spindle pole body, which is responsible for the nucleation and organisation of microtubules within the cell, thus playing a role in chromosome segregation in mitosis and meiosis and controlling cytoplasmic interphase microtubules. The complex is bound directly to the spindle pole body by SPC110 (P32380) on the nuclear face and SPC72 (P39723) on the cytoplasmic face.

Properties: Y-shaped, with an elongated body connected to two arms. The body consists of the N-terminal regions of SPC97 and SPC98. The C-terminal regions of SPC97 and SPC98 form the base of each arm of the Y, and TUB4 forms part of a lobe at the end of each arm. Binding of GTP to gamma-tubulin regulates the strength of its interaction with tubulin. The complex then assembles into a single helical turn consisting of 7 gamma-tubulin small complex units, leaving 13 exposed gamma-tubulins, thus allowing 13-protofilament microtubule filaments to template from the complex. The spindle pole body (SPB) consists of a series of stacked layers embedded in the nuclear envelope. The inner plaque is the area where the microtubules dock to the SPB and harbors the gamma-tubulin small complex and the N-terminus of SPC110. The central plaque (CPX-1419) and the Intermediate layer 2 (IL2, CPX-1420) layer are the two core layers. This core is composed of 5 proteins. SPC29 and CMD1 reside in the central plaque. SPC42 is thought to begin within the central plaque, but terminate in the IL2 layer. The C-terminus of SPC110 is in the central plaque where it binds CMD1. The C-terminus of CNM67 lies in the IL2 layer where it binds SPC42 and links the SPB core to the outer plaque. The outer plaque is the cytoplasmic boundary of the SPB where the astral microtubules nucleate from a second region of gamma-tubulin.

Gene Ontology: regulation of microtubule nucleation (GO:0010968); gamma-tubulin small complex (GO:0008275); structural constituent of cytoskeleton (GO:0005200); spindle pole body (GO:0005816)